# Plasmanylethanolamine desaturase (gene CARF, UniProt Q9AE87, HMDBP14623); also called Carotenogenesis protein CarF, CarF

Organism: Myxococcus xanthus
EC: 1.14.19.77
Specific function: Plasmanylethanolamine desaturase involved in plasmalogen biogenesis in the membrane, required for light-induced carotenogenesis (PubMed:12519205, PubMed:18310035, PubMed:22267513, PubMed:31604315). Plasmalogens are glycerophospholipids with a hydrocarbon chain linked by a vinyl ether bond at the glycerol sn-1 position, and are involved in antioxidative and signaling mechanisms, most precisely in sensing photooxidative stress through singlet oxygen (PubMed:31604315). Participates in the light-dependent inactivation of the antisigma factor CarR (PubMed:12519205, PubMed:18310035). Mediates signaling by singlet oxygen, generated via photoexcited protoporphyrin IX (PubMed:22267513).
Domains: TMEM189_B_dmain (PF10520)

## Associated metabolites
Vinyl ether

## Gene Ontology
Biological process: ether lipid biosynthetic process
Cellular component: plasma membrane; integral to membrane
Molecular function: plasmanylethanolamine desaturase activity

## References
PMID 31604315, PMID 12519205, PMID 18310035, PMID 22267513